PKC-MAPK Signalling Pathways in the Development of Hyperglycemia-Induced Cardiovascular Complications
The Role of PKC-MAPK Signalling Pathways in the Development of Hyperglycemia-Induced Cardiovascular Complications. Fatin Farhana Jubaidi, et al. Int J Mol Sci. 2022 Aug;23(15):8582. PMC9369123, F4

Proposed mechanisms involved in the pathogenesis of diabetic cardiovascular complications via the PKC-MAPK pathway. Persistent hyperglycemia induces de novo production of diacylglycerol (DAG), which along with reactive oxygen (ROS), would induce the activation of PKC. Hyperglycemia also generates ROS and nitrogen species (RNS) in excess via NADPH oxidase, generating oxidative stress in the cardiac and vascular tissues. By activating Raf dependently and independently of Ras activation, PKC phosphorylates MAP3Ks of the MAPK subfamilies cascades. Following a stimulation, activation of MAPK requires a three-tiered kinase cascade; in which a MAPK kinase kinase (MAPKKK, MEKK, MAP3K or MKKK) activates a MAPK kinase (MAPKK, MEK, MAP2K or MKK), which in turn activates the targeted MAPKs (ERK1/2, JNK and p38) through serial phosphorylation. Uncontrolled activation of MAPKs induces inflammation and cell apoptosis, leading to pathologic cardiac remodelling and vascular dysfunction. Arrows represent the subsequent event/product in the pathway; tappered line represents inhibition action; dotted tappered line represents halted inhibition action.

Possible Homo sapiens genes, matched automatically to the figure's text: VCAM1, ICAM1, BAX, CAT
